ANAPC13 (anaphase promoting complex subunit 13)
Signalling relations curated in SPIKE. Organism: Homo sapiens.

Member of: APC/C (complex)